AMP biosynthesis via salvage pathway in Marinomonas sp. (strain MWYL1)

Class: Purine metabolism

Sub-pathway: AMP from ADP
Step 1 of 1: Adenylate kinase, gene adk (Mmwyl1_1256), UniProt A6VUQ6, EC 2.7.4.3
  AMP + ATP = 2 ADP [RHEA:12973]
  Location: Cytoplasm
  Function: Catalyzes the reversible transfer of the terminal phosphate group between ATP and AMP. Plays an important role in cellular energy homeostasis and in adenine nucleotide metabolism.
  Evidence for the pathway: by sequence model

Sub-pathway: AMP from adenine
Step 1 of 1: Adenine phosphoribosyltransferase, gene apt (Mmwyl1_2232), UniProt A6VXH5, EC 2.4.2.7
  AMP + diphosphate = 5-phospho-alpha-D-ribose 1-diphosphate + adenine [RHEA:16609]
  Location: Cytoplasm
  Evidence for the pathway: by sequence model
